TNNI3 (troponin I type 3 (cardiac))
Signalling relations curated in SPIKE. Organism: Homo sapiens.

- Interacts with: SMURF2 (Y2H) [PMID 18157088]; TRIM63 (Y2H) [PMID 18157088]